Streptomycin biosynthesis in an unnamed organism
Subsystem of iKS1317 (BioModels BIOMD0000001087), a genome-scale metabolic model of an unnamed organism. It holds 8 reactions and 20 genes.
The model assigns no subsystems; reactions are grouped by the KEGG pathway of their KEGG reaction, so a group may be only a fragment of its pathway.

1. phosphoglucomutase (PGMT), EC 5.4.2.5
   D-Glucose 1-phosphate <=> D-Glucose 6-phosphate  (cytoplasm)
   Genes: pgm [SCO7443]

2. myo-Inositol-1-phosphate synthase (MI1PS2), EC 5.5.1.4
   D-Glucose 6-phosphate => 1L-myo-Inositol 1-phosphate  (cytoplasm)
   Genes: SCE29.12c [SCO3243] or SCH24.21c [SCO3899] or SC3F9.08 [SCO6573]

3. glucokinase (D-glucose:ATP) (HEX1), EC 2.7.1.2
   ATP + D-Glucose => ADP + D-Glucose 6-phosphate + H+  (cytoplasm)
   Genes: SCO2126 or SCAH10.25 [SCO6260] or SCG22.23c [SCO1077] or (SCO4145 and SCO5059) or SCO0063 or SCD95A.18c [SCO4285] or SCO6110

4. inositol 2-dehydrogenase (INS2D), EC 1.1.1.18
   myo-Inositol + NAD+ => 2-Inosose + H+ + NADH  (cytoplasm)
   Genes: SCAH10.20c [SCO6255] or SC8F11.10c [SCO6984] or SC5H1.38 [SCO7254]

5. glucose-1-phosphate cytidylyltransferase (G1PTT), EC 2.7.7.24
   dTTP + D-Glucose 1-phosphate + H+ => dTDPglucose + Diphosphate  (cytoplasm)
   Genes: SCF62.19 [SCO0393]

6. dTDPglucose 4,6-dehydratase (TDPGDH), EC 4.2.1.46
   dTDPglucose => dTDP-4-dehydro-6-deoxy-D-glucose + H2O  (cytoplasm)
   Genes: SCF81.08c [SCO0749] or SC6C5.15 [SCO6179]

7. dTDP-4-dehydrorhamnose 3,5-epimerase (TDPDRE), EC 5.1.3.13
   dTDP-4-dehydro-6-deoxy-D-glucose => dTDP-4-dehydro-6-deoxy-L-mannose  (cytoplasm)
   Genes: SCF62.26 [SCO0400]

8. dTDP-4-dehydrorhamnose reductase (TDPDRR), EC 1.1.1.133
   dTDP-4-dehydro-6-deoxy-L-mannose + H+ + NADPH => dTDP-L-rhamnose + NADP+  (cytoplasm)
   Genes: SC8A11.22 [SCO7194]